Reaction: 2 NADH (MNXM10) + Diacylglyceryl-N,N,N-trimethylhomoserine (18:3(9Z,12Z,15Z)/18:3(5Z,9Z,12Z)) (MNXM146554) + O2 (MNXM735438) = Diacylglyceryl-N,N,N-trimethylhomoserine (18:3(9Z,12Z,15Z)/18:4(5Z,9Z,12Z,15Z)) (MNXM146555) + 2 NAD(+) (MNXM8) + 2 H2O (WATER)
Not balanced or not checked.

The same reaction in each source database:
- BiGG: 2 H2O H2O + 2 Nicotinamide adenine dinucleotide + Diacylglyceryl-N,N,N-trimethylhomoserine (18:3(9Z,12Z,15Z)/18:4(5Z,9Z,12Z,15Z)) = 2 Nicotinamide adenine dinucleotide - reduced + O2 O2 + Diacylglyceryl-N,N,N-trimethylhomoserine (18:3(9Z,12Z,15Z)/18:3(5Z,9Z,12Z))
- ModelSEED: 2 NADH + O2 + 2 H+ + diacylglyceryl-N,N,N-trimethylhomoserine (18:3(9Z,12Z,15Z)/18:3(5Z,9Z,12Z)) = 2 H2O + 2 NAD + diacylglyceryl-N,N,N-trimethylhomoserine (18:3(9Z,12Z,15Z)/18:4(5Z,9Z,12Z,15Z))

Names: Linoleate desaturase (18:3(9Z,12Z,15Z)/18:4(5Z,9Z,12Z,15Z)); linoleate desaturase (18:3(9Z,12Z,15Z)/18:4(5Z,9Z,12Z,15Z)); R_DGTSDS1839Z12Z15Z1845Z9Z12Z15Z2

Source identifiers: BiGG DGTSDS1839Z12Z15Z1845Z9Z12Z15Z2, ModelSEED rxn34953
MetaNetX MNXR97350
